Equation: a globoside Gb3Cer (d18:1(4E)) + UDP-N-acetyl-alpha-D-galactosamine = a globoside Gb4Cer (d18:1(4E)) + UDP + H(+)
Left side:
- a globoside Gb3Cer (d18:1(4E)) [α-D-galactosyl-(1→4)-β-D-galactosyl-(1→4)-β-D-glucosylceramide]: CHEBI:18313; formula C37H66NO18R, charge 0; SMILES *C(=O)N[C@@H](CO[C@@H]1O[C@H](CO)[C@@H](O[C@@H]2O[C@H](CO)[C@H](O[C@H]3O[C@H](CO)[C@H](O)[C@H](O)[C@H]3O)[C@H](O)[C@H]2O)[C@H](O)[C@H]1O)[C@H](O)/C=C/CCCCCCCCCCCCC
- UDP-N-acetyl-alpha-D-galactosamine [UDP-N-acetyl-α-D-galactosamine(2−)]: CHEBI:67138; formula C17H25N3O17P2, charge -2; SMILES CC(=O)N[C@H]1[C@@H](OP(=O)([O-])OP(=O)([O-])OC[C@H]2O[C@@H](n3ccc(=O)[nH]c3=O)[C@H](O)[C@@H]2O)O[C@H](CO)[C@H](O)[C@@H]1O
Right side:
- a globoside Gb4Cer (d18:1(4E)) [N-acetyl-β-D-galactosaminyl-(1→3)-α-D-galactosyl-(1→4)-β-D-galactosyl-(1→4)-β-D-glucosylceramide]: CHEBI:18259; formula C45H79N2O23R, charge 0; SMILES *C(=O)N[C@@H](CO[C@@H]1O[C@H](CO)[C@@H](O[C@@H]2O[C@H](CO)[C@H](O[C@H]3O[C@H](CO)[C@H](O)[C@H](O[C@@H]4O[C@H](CO)[C@H](O)[C@H](O)[C@H]4NC(C)=O)[C@H]3O)[C@H](O)[C@H]2O)[C@H](O)[C@H]1O)[C@H](O)/C=C/CCCCCCCCCCCCC
- UDP [UDP(3−)]: CHEBI:58223; formula C9H11N2O12P2, charge -3; SMILES O=c1ccn([C@@H]2O[C@H](COP(=O)([O-])OP(=O)([O-])[O-])[C@@H](O)[C@H]2O)c(=O)[nH]1
- H(+) [hydron]: CHEBI:15378; formula H, charge 1; SMILES [H+]
Reaction SMILES (left to right): *C(=O)N[C@@H](CO[C@@H]1O[C@H](CO)[C@@H](O[C@@H]2O[C@H](CO)[C@H](O[C@H]3O[C@H](CO)[C@H](O)[C@H](O)[C@H]3O)[C@H](O)[C@H]2O)[C@H](O)[C@H]1O)[C@H](O)/C=C/CCCCCCCCCCCCC.CC(=O)N[C@H]1[C@@H](OP(=O)([O-])OP(=O)([O-])OC[C@H]2O[C@@H](N3C=CC(=O)NC3=O)[C@H](O)[C@@H]2O)O[C@H](CO)[C@H](O)[C@@H]1O>>*C(=O)N[C@@H](CO[C@@H]1O[C@H](CO)[C@@H](O[C@@H]2O[C@H](CO)[C@H](O[C@H]3O[C@H](CO)[C@H](O)[C@H](O[C@@H]4O[C@H](CO)[C@H](O)[C@H](O)[C@H]4NC(C)=O)[C@H]3O)[C@H](O)[C@H]2O)[C@H](O)[C@H]1O)[C@H](O)/C=C/CCCCCCCCCCCCC.O=C1C=CN([C@@H]2O[C@H](COP(=O)([O-])OP(=O)([O-])[O-])[C@@H](O)[C@H]2O)C(=O)N1.[H+]
Status: approved, chemically balanced.
Specific form of: a globoside Gb3Cer + UDP-N-acetyl-alpha-D-galactosamine = a globoside Gb4Cer + UDP + H(+) (RHEA:56576)

Enzymes curated in Swiss-Prot (6 proteins, 6 organisms):
- Homo sapiens (Human): B3GALNT1 (O75752; physiological direction left-to-right; experimental; PMID:10993897)
- Mus musculus (Mouse): B3galnt1 (Q920V1; physiological direction left-to-right; by similarity)
- Mus spicilegus (Mound-building mouse): B3galnt1 (Q793U7; physiological direction left-to-right; by similarity)
- Pongo abelii (Sumatran orangutan) (Pongo pygmaeus abelii): B3GALNT1 (Q5RAL7; physiological direction left-to-right; by similarity)
- Rattus norvegicus (Rat): B3galnt1 (Q6AY39; physiological direction left-to-right; by similarity)
- Sus scrofa (Pig): B3GALNT1 (Q864U6; physiological direction left-to-right; by similarity)

Literature: PMID:10993897, PMID:6425294, PMID:4433547, PMID:4632917

Enzyme classification: EC 2.4.1.79, globotriaosylceramide 3-beta-N-acetylgalactosaminyltransferase
Gene Ontology function: GO:0047273 galactosylgalactosylglucosylceramide beta-D-acetylgalactosaminyltransferase activity
Cross-references: MetaCyc 2.4.1.79-RXN; KEGG R05631
Rhea entry RHEA:22252.
